# dTDP-4-amino-4,6-dideoxygalactose transaminase
EC 2.6.1.59
Class: Transferases > Transferring nitrogenous groups > Transaminases
Systematic name: dTDP-4-amino-4,6-dideoxy-alpha-D-galactose:2-oxoglutarate aminotransferase
Also called: thymidine diphosphoaminodideoxygalactose aminotransferase; thymidine diphosphate 4-keto-6-deoxy-D-glucose transaminase; WecE; dTDP-4,6-dideoxy-D-galactose:2-oxoglutarate aminotransferase; dTDP-4,6-dideoxy-alpha-D-galactose:2-oxoglutarate aminotransferase

Reaction
- dTDP-4-amino-4,6-dideoxy-alpha-D-galactose + 2-oxoglutarate = dTDP-4-dehydro-6-deoxy-alpha-D-galactose + L-glutamate

Reactions in KEGG
- dTDP-4-amino-4,6-dideoxy-D-galactose + 2-Oxoglutarate <=> dTDP-4-oxo-6-deoxy-D-glucose + L-Glutamate (R04438)

Substrates
- dTDP-4-amino-4,6-dideoxy-alpha-D-galactose; 2-oxoglutarate

Products
- dTDP-4-dehydro-6-deoxy-alpha-D-galactose; L-glutamate

Pathways
- O-Antigen nucleotide sugar biosynthesis (map00541)
- Metabolic pathways (map01100)

Comment
- A pyridoxal-phosphate protein.

Orthologs
- dTDP-4-amino-4,6-dideoxygalactose transaminase (wecE, rffA, K02805): E. coli wecE

History
- EC 2.6.1.59 created 1978

References
- Oashi H et al. Thymidine diphosphate 4-acetamido-4,6-dideoxyhexoses. IV. Purification and properties of thymidine diphosphate 4-keto-6-deoxy-D-glucose transaminase from Pasteurella pseudotuberculosis. J Biol Chem 246:2325-30 (1971) PMID:4928644
- Hwang BY et al. Characterization and investigation of substrate specificity of the sugar aminotransferase WecE from E. coli K12. Chem Biol 11:915-25 (2004) PMID:15271350
